Phosphotriesterase homology protein (php, b3379, UniProt P45548)

Organism: Escherichia coli K-12 MG1655
EC: 3.1.-.-
General function: catabolic process
Specific function: Its real enzymatic activity is not yet known. It was tested for general esterase, aminopeptidase, sulfatase, phosphatase, carbonic anhydrase, phosphodiesterase, and phosphotriesterase activities with the following substrates: p-nitrophenyl acetate, L-alanine nitroanilide, p-nitrophenyl sulfate, bis(p-nitrophenyl) phosphate, paraoxon, and p-nitrophenyl phosphate. No enzymatic activity was detected with any of these non-specific substrates.

Gene Ontology:
Function: catabolic process; hydrolase activity, acting on ester bonds; zinc ion binding